MNXR173122: maltose-6'-phosphate glucosidase

Reaction: alpha-maltose 6'-phosphate (MNXM1104316) + H2O (WATER) = beta-D-glucose 6-phosphate (MNXM1105856) + beta-D-glucose (MNXM1364060)
Mass and charge balanced.
Compounds:
- alpha-maltose 6'-phosphate (MNXM1104316; chebi:57478), C12H21O14P, charge -2, SMILES O=P([O-])([O-])OC[C@H]1O[C@H](O[C@H]2[C@H](O)[C@@H](O)[C@@H](O)O[C@@H]2CO)[C@H](O)[C@@H](O)[C@@H]1O
- H2O (WATER; mnx:WATER), H2O, charge 0, SMILES [H]O[H]
- beta-D-glucose 6-phosphate (MNXM1105856; chebi:58247), C6H11O9P, charge -2, SMILES O=P([O-])([O-])OC[C@H]1O[C@@H](O)[C@H](O)[C@@H](O)[C@@H]1O
- beta-D-glucose (MNXM1364060; chebi:15903), C6H12O6, charge 0, SMILES OC[C@H]1O[C@@H](O)[C@H](O)[C@@H](O)[C@@H]1O
EC numbers: 3.2.1.122 (maltose-6'-phosphate glucosidase)

The same reaction in each source database:
- ModelSEED rxn15076 (maltose-6'-phosphate glucosidase; MALTOSE-6-PHOSPHATE-GLUCOSIDASE-RXN.c; maltose-6'-phosphate 6-phosphoglucohydrolase; phospho-alpha-glucosidase): H2O + maltose-6-phosphate = beta-D-Glucose + beta-D-Glucose 6-phosphate
